EC 1.1.1.205: IMP dehydrogenase (BRENDA) (part 3 of 15)
Inhibitors (-) in Homo sapiens: selenazole-4-carboxyamide-adenine dinucleotide [Shu 2008]; Mycophenolic acid (new enzymatic mycophenolic acid assay, cross-reactivity by mycophenolic acid-acyl-glucuronide is less than 5%, thus interference is expected to be clinically irrelevant) [Brandhorst 2008]; mycophenolic acid-acyl-glucuronide (cross-reactivity by mycophenolic acid is less than 5%, thus interference is expected to be clinically irrelevant) [Brandhorst 2008]; IMPDH activity decreases more than 10% with increasing contamination by erythrocytes due to increasing AMP and protein content. Storage of lithium heparin blood samples at room temperature for 24 hours before peripheral blood mononuclear cell isolation does not lead to any significant changes in the IMPDH activity, when the activity is normalized to the AMP concentration [Glander 2009]; mycophenolate mofetil [Glander 2009, Cholewinski 2015, BRENDA reference 761611]; (4E)-6-(4,6-dihydroxy-7-methyl-3-oxo-1,3-dihydro-2-benzofuran-5-yl)-4-methylhex-4-enoic acid (derivative of mycophenolic acid. IC50 value for K562 cells proliferation 8.2 microM; derivative of mycophenolic acid. IC50 value for K562 cells proliferation 8.2 microM) [Mitsuhashi 2010]; (4E)-6-[4-(acetyloxy)-6-methoxy-7-methyl-3-oxo-1,3-dihydro-2-benzofuran-5-yl]-4-methylhex-4-enoic acid (derivative of mycophenolic acid. IC50 value for K562 cells proliferation 0.59 microM; derivative of mycophenolic acid. IC50 value for K562 cells proliferation 0.59 microM) [Mitsuhashi 2010]; (4E)-N-hydroxy-6-(4-hydroxy-6-methoxy-7-methyl-3-oxo-1,3-dihydro-2-benzofuran-5-yl)-4-methylhex-4-enamide (derivative of mycophenolic acid. IC50 value for K562 cells proliferation 2.1 microM; derivative of mycophenolic acid. IC50 value for K562 cells proliferation 2.1 microM) [Mitsuhashi 2010]; methyl (4E)-6-(4-hydroxy-6-methoxy-7-methyl-3-oxo-1,3-dihydro-2-benzofuran-5-yl)-4-methylhex-4-enoate (derivative of mycophenolic acid. IC50 value for K562 cells proliferation 0.73 microM; derivative of mycophenolic acid. IC50 value for K562 cells proliferation 0.73 microM) [Mitsuhashi 2010]; synthesis of mycophenolic acid derivatives as inhibitors. Functional groups at C5, C7, and C6' positions in mycophenolic acid are important for inhibitory activity against IMPDH. It is difficult to improve specificity against IMPDH II by modification of 5-, 7-, and 6'-group. Demethylation of 5-OMe results in increasing hydrophilicity, and lowering cell permeability. Ester bonds of protective groups at C7 and C6' positions are hydrolyzed to give mycophenolic acid in cultures, the effects of a tubulin-specific histone deacetylase inhibitor on proliferation and differentiation are weaker than its inhibitory activity against IMPDH; synthesis of mycophenolic acid derivatives as inhibitors. Functional groups at C5, C7, and C6' positions in mycophenolic acid are important for inhibitory activity against IMPDH. It is difficult to improve specificity against IMPDH II by modification of 5-, 7-, and 6'-group. Demethylation of 5-OMe results in increasing hydrophilicity, and lowering cell permeability. Ester bonds of protective groups at C7 and C6' positions are hydrolyzed to give mycophenolic acid in cultures, the effects of a tubulin-specific histone deacetylase inhibitor on proliferation and differentiation are weaker than its inhibitory activity against IMPDH [Mitsuhashi 2010]
Inhibitors (-) in Homo sapiens: 14,16-dihydroxy-3,8-dimethyl-3,4,5,6,9,10-hexahydro-1H-2-benzoxacyclotetradecine-1,7(8H)-dione (inhibition of leukemia K562 cells proliferation, IC50 of 71.3 microM) [Felczak 2011]; 2-ethyl-9-[5-O-[hydroxy(2-[hydroxy[2-(4-hydroxy-6-methoxy-7-methyl-3-oxo-1,3-dihydro-2-benzofuran-5-yl)ethoxy]phosphoryl]ethyl)phosphoryl]-beta-L-ribofuranosyl]-9H-purin-6-amine (inhibition of leukemia K562 cells proliferation, IC50 of 4.0 microM; inhibition of leukemia K562 cells proliferation, IC50 of 4.0 microM) [Felczak 2011]; 9-(5-O-[hydroxy[([hydroxy[2-(4-hydroxy-6-methoxy-7-methyl-3-oxo-1,3-dihydro-2-benzofuran-5-yl)ethoxy]phosphoryl]oxy)methyl]phosphoryl]-beta-L-ribofuranosyl)-9H-purin-6-amine (inhibition of leukemia K562 cells proliferation, IC50 of 71.3 microM) [Felczak 2011]; mycophenolic 2-ethyladenosin-5'-yl-difluoromethylenebis(phosphonate) (potent, sub-micromolar inhibitor of leukemia K562 cells proliferation, IC50 of 0.45 microM; potent, sub-micromolar inhibitor of leukemia K562 cells proliferation, IC50 of 0.45 microM) [Felczak 2011]; mycophenolic 2-ethyladenosin-5'-yl-methylenebis(phosphonate) (inhibition of leukemia K562 cells proliferation, IC50 of 1.0 microM; inhibition of leukemia K562 cells proliferation, IC50 of 1.0 microM) [Felczak 2011]; Mycophenolic acid (inhibition of leukemia K562 cells proliferation, IC50 of 7.7 microM; inhibition of leukemia K562 cells proliferation, IC50 of 7.7 microM) [Felczak 2011]; thiazofurin-5'-yl-2-ethyladenosin-5'-yl-difluromethylene bis(phosphonate) (inhibition of leukemia K562 cells proliferation, IC50 of 4.7 microM; inhibition of leukemia K562 cells proliferation, IC50 of 4.7 microM) [Felczak 2011]; thiazole-4-carboxamide 2-ethyladenine dinucleotide [Felczak 2011]; thiazole-4-carboxamide adenine dinucleotide (inhibition of leukemia K562 cells proliferation, IC50 of 3.7 microM; inhibition of leukemia K562 cells proliferation, IC50 of 3.7 microM) [Felczak 2011]; curcumin (significantly reduces the level of GTP and reduces the rate of cell growth) [Dairaku 2010]; tacrolimus, cyclosporine and prednisolone do not affect IMPDH activity [Maiguma 2010]; 6-((E)-4-(((1-(50-deoxy-adenosin-50-yl)-1H-1,2,3-triazol-4-yl)-methyl)amino)-3-methylbut-2-en-1-yl)-7-hydroxy-5-methoxy-4-methylisobenzofuran-1(3H)-one [Chen 2010]; 6-((E)-4-(4-(adenosin-50-yl)methyl-1H-1,2,3-triazol-1-yl)-3-methylbut-2-en-1-yl)-7-hydroxy-5-methoxy-4-methylisobenzofuran-1(3H)-one [Chen 2010]; 9-(5-O-[hydroxy[([hydroxy[2-(4-hydroxy-6-methoxy-7-methyl-3-oxo-1,3-dihydro-2-benzofuran-5-yl)ethoxy]phosphoryl]oxy)methyl]phosphoryl]-beta-L-ribofuranosyl)-9H-purin-6-amine (homology modeling; homology modeling) [Chen 2010]
Inhibitors (-) in Homo sapiens: (2E)-3-{3-[N''-cyano-N'-(4-cyano-3-methoxyphenyl)carbamimidamido]phenyl}prop-2-enoic acid [Dunkern 2014]; (2R)-1-cyanobutan-2-yl [(1S)-1-(3-{[(2,3-dihydro-1-benzofuran-7-yl)carbamoyl]amino}phenyl)ethyl]carbamate [Dunkern 2014]; (2R)-1-cyanobutan-2-yl [(1S)-1-(3-{[(2-acetyl-1-methyl-2,3-dihydro-1H-benzimidazol-4-yl)carbamoyl]amino}phenyl)ethyl]carbamate [Dunkern 2014]; (2R)-1-cyanobutan-2-yl [(1S)-1-(3-{[(2-methoxyquinoxalin-5-yl)carbamoyl]amino}phenyl)ethyl]carbamate [Dunkern 2014]; (2R)-1-cyanobutan-2-yl [(1S)-1-(3-{[(2-methyl-4-oxo-3,4-dihydro-2H-1-benzopyran-6-yl)carbamoyl]amino}phenyl)ethyl]carbamate [Dunkern 2014]; (2R)-1-cyanobutan-2-yl [(1S)-1-(3-{[(2H-1,3-benzodioxol-5-yl)carbamoyl]amino}phenyl)ethyl]carbamate [Dunkern 2014]; (2R)-1-cyanobutan-2-yl [(1S)-1-(3-{[(3,4-dimethoxybenzene-1-sulfonyl)carbamoyl]amino}phenyl)ethyl]carbamate [Dunkern 2014]; (2R)-1-cyanobutan-2-yl [(1S)-1-(3-{[(3-methoxy-4-methylphenyl)carbamoyl]amino}phenyl)ethyl]carbamate [Dunkern 2014]; (2R)-1-cyanobutan-2-yl [(1S)-1-(3-{[(3-methoxyquinoxalin-5-yl)carbamoyl]amino}phenyl)ethyl]carbamate [Dunkern 2014]; (2R)-1-cyanobutan-2-yl [(1S)-1-(3-{[(4-cyano-3-methoxyphenyl)carbamoyl]amino}phenyl)ethyl]carbamate (i.e. VX-4997) [Dunkern 2014]; (2R)-1-cyanobutan-2-yl [(1S)-1-(3-{[(4-methyl-2,3-dihydro-1-benzofuran-6-yl)carbamoyl]amino}phenyl)ethyl]carbamate [Dunkern 2014]; (2R)-1-cyanobutan-2-yl [(1S)-1-(3-{[(4-oxo-3,4-dihydro-2H-1-benzopyran-6-yl)carbamoyl]amino}phenyl)ethyl]carbamate [Dunkern 2014]; (2R)-1-cyanobutan-2-yl [(1S)-1-(3-{[(5,6-dihydro-1,4-dioxin-2-yl)carbamoyl]amino}phenyl)ethyl]carbamate [Dunkern 2014]; (2R)-1-cyanobutan-2-yl [(1S)-1-(3-{[(6,7-dimethoxynaphthalen-1-yl)carbamoyl]amino}phenyl)ethyl]carbamate [Dunkern 2014]; (2R)-1-cyanobutan-2-yl [(1S)-1-(3-{[(E)-1-(3,4-dimethoxyanilino)-2-nitroethenyl]amino}phenyl)ethyl]carbamate [Dunkern 2014]; (2R)-1-cyanobutan-2-yl [(1S)-1-(3-{[(E)-1-(4-cyano-3-methoxyanilino)-2-nitroethenyl]amino}phenyl)ethyl]carbamate [Dunkern 2014]; (2R)-1-cyanobutan-2-yl [(1S)-1-(3-{[4-(4-cyano-3-methoxyphenyl)piperazine-1-carbonyl]amino}phenyl)ethyl]carbamate [Dunkern 2014]; (2R)-1-cyanobutan-2-yl [(1S)-1-(3-{[5-(4-cyano-3-methoxyphenyl)-1H-benzimidazol-2-yl]amino}phenyl)ethyl]carbamate [Dunkern 2014]; (2R)-1-cyanobutan-2-yl [(1S)-1-(3-{[6-(4-cyano-3-methoxyphenyl)pyrazine-2-carbonyl]amino}phenyl)ethyl]carbamate [Dunkern 2014]; (2R)-1-cyanobutan-2-yl [(1S)-1-{3-[2-(3,4-dimethoxyphenoxy)acetamido]phenyl}ethyl]carbamate [Dunkern 2014]
Inhibitors (-) in Homo sapiens: (2R)-1-cyanobutan-2-yl [(1S)-1-{3-[2-(4-cyano-3-methoxyphenoxy)acetamido]phenyl}ethyl]carbamate [Dunkern 2014]; (2R)-1-cyanobutan-2-yl [(1S)-1-{3-[3-(4-cyano-3-methoxyphenyl)-2,4-dioxoimidazolidin-1-yl]phenyl}ethyl]carbamate [Dunkern 2014]; (2R)-1-cyanobutan-2-yl [(1S)-1-{3-[N'-(3,4-dimethoxyphenyl)carbamimidamido]phenyl}ethyl]carbamate [Dunkern 2014]; (2R)-1-cyanobutan-2-yl {(1S)-1-[3-({[3-methoxy-4-(1,3-oxazol-5-yl)phenyl]carbamoyl}amino)phenyl]ethyl}carbamate [Dunkern 2014]; (2R)-1-cyanobutan-2-yl {(1S)-1-[3-({[3-methoxy-4-(morpholin-4-yl)phenyl]carbamoyl}amino)phenyl]ethyl}carbamate [Dunkern 2014]; (2R)-1-cyanobutan-2-yl {(1S)-1-[3-({[3-methoxy-4-(oxan-4-yl)phenyl]carbamoyl}amino)phenyl]ethyl}carbamate [Dunkern 2014]; (2R)-1-cyanobutan-2-yl {(1S)-1-[3-({[4-(3,6-dihydro-2H-pyran-4-yl)-3-methoxyphenyl]carbamoyl}amino)phenyl]ethyl}carbamate [Dunkern 2014]; (2R)-1-cyanobutan-2-yl-[(1S)-1-(3-{[(3,4-dimethoxyphenyl)carbamoyl]amino}phenyl)-ethyl] carbamate [Dunkern 2014]; (2S)-1-cyanobutan-2-yl [(1R)-1-(3-{[(3,4-dimethoxyphenyl)carbamothioyl]amino}phenyl)ethyl]carbamate [Dunkern 2014]; (2S)-1-cyanobutan-2-yl [(1R)-1-(3-{[(4-cyano-3-methoxyphenyl)carbamothioyl]amino}phenyl)ethyl]carbamate [Dunkern 2014]; (2S)-1-cyanobutan-2-yl [(1R)-1-{3-[N''-cyano-N'-(4-cyano-3,5-dimethoxyphenyl)carbamimidamido]phenyl}ethyl]carbamate [Dunkern 2014]; (2S)-1-cyanobutan-2-yl [(1R)-1-{3-[N'-(3,4,5-trimethoxyphenyl)carbamimidamido]phenyl}ethyl]carbamate [Dunkern 2014]; (2S)-1-cyanobutan-2-yl [(1R)-1-{3-[N'-(4-cyano-3,5-dimethoxyphenyl)carbamimidamido]phenyl}ethyl]carbamate [Dunkern 2014]; (3S)-oxolan-3-yl {[3-({[3-methoxy-4-(1,3-oxazol-5-yl)phenyl]carbamoyl}amino)phenyl]methyl}carbamate (i.e. VX-148, structure-activity relationship analysis, overview) [Dunkern 2014]; 2-(1-benzothiophen-3-yl)-6-methoxy-5-(1,3-oxazol-2-yl)-1H-indole-3-carbaldehyde [Dunkern 2014]; 3'-[N''-cyano-N'-(4-cyano-3-methoxyphenyl)carbamimidamido][1,1'-biphenyl]-3-carboxylic acid [Dunkern 2014]; 3-(2-{2-[3-methoxy-4-(1,3-oxazol-5-yl)anilino]-1,3-oxazol-5-yl}phenyl)-1-(morpholin-4-yl)butan-2-one (i.e. BMS-337197) [Dunkern 2014]; 3-{3-[N''-cyano-N'-(4-cyano-3-methoxyphenyl)carbamimidamido]phenyl}propanoic acid [Dunkern 2014]; 4-isothiocyanato-1,2-dimethoxybenzene [Dunkern 2014]; 4-isothiocyanato-2-methoxybenzonitrile [Dunkern 2014]; 7-methoxy-6-(1,3-oxazol-2-yl)-2-phenylquinolin-4(1H)-one [Dunkern 2014]; 7-methoxy-6-(1,3-oxazol-5-yl)-3-[2-(pyridin-4-yl)ethyl]-2-sulfanylidene-2,3-dihydroquinazolin-4(1H)-one [Dunkern 2014]
Inhibitors (-) in Homo sapiens: structure- and ligand-based IMPDH inhibitor development, molecular modeling studies, overview [Dunkern 2014]; Mycophenolic acid (a natural product and a reversible, potent and uncompetitive inhibitor of IMPDH) [Dunkern 2014]; N''-cyano-N-(3'-cyano[1,1'-biphenyl]-3-yl)-N'-(4-cyano-3-methoxyphenyl)guanidine [Dunkern 2014]; N''-cyano-N-(4'-cyano[1,1'-biphenyl]-3-yl)-N'-(4-cyano-3-methoxyphenyl)guanidine [Dunkern 2014]; N''-cyano-N-(4-cyano-3-methoxyphenyl)-N'-(2'-fluoro[1,1'-biphenyl]-3-yl)guanidine [Dunkern 2014]; N''-cyano-N-(4-cyano-3-methoxyphenyl)-N'-(3'-fluoro[1,1'-biphenyl]-3-yl)guanidine [Dunkern 2014]; N''-cyano-N-(4-cyano-3-methoxyphenyl)-N'-(4'-fluoro[1,1'-biphenyl]-3-yl)guanidine [Dunkern 2014]; N''-cyano-N-(4-cyano-3-methoxyphenyl)-N'-[3'-(trifluoromethyl)[1,1'-biphenyl]-3-yl]guanidine [Dunkern 2014]; N''-cyano-N-(4-cyano-3-methoxyphenyl)-N'-[3-(1-hydroxyethenyl)phenyl]guanidine [Dunkern 2014]; N''-cyano-N-(4-cyano-3-methoxyphenyl)-N'-[3-(2-hydroxyprop-2-en-1-yl)phenyl]guanidine [Dunkern 2014]; N''-cyano-N-(4-cyano-3-methoxyphenyl)-N'-[3-(2-methyl-2H-tetrazol-5-yl)phenyl]guanidine [Dunkern 2014]; N''-cyano-N-(4-cyano-3-methoxyphenyl)-N'-{3-[(1-methyl-1H-tetrazol-5-yl)methyl]phenyl}guanidine [Dunkern 2014]; N''-cyano-N-(4-cyano-3-methoxyphenyl)-N'-{3-[(2-methyl-2H-tetrazol-5-yl)methyl]phenyl}guanidine [Dunkern 2014]; N-{2-[6-(4-ethylpiperazin-1-yl)pyridin-3-yl]propan-2-yl}-2-fluoro-9-oxo-9,10-dihydroacridine-3-carboxamide [Dunkern 2014]; propan-2-yl {3-[N''-cyano-N'-(4-cyano-3-methoxyphenyl)carbamimidamido]phenoxy}acetate [Dunkern 2014]; {3-[N''-cyano-N'-(4-cyano-3-methoxyphenyl)carbamimidamido]phenoxy}acetic acid [Dunkern 2014]; (1R,2R,3R,5S)-2,3,5-trihydroxy-5-(propylcarbamoyl)cyclohexyl (4E)-6-[4-(acetyloxy)-6-methoxy-7-methyl-3-oxo-1,3-dihydro-2-benzofuran-5-yl]-4-methylhex-4-enoate [Cholewinski 2015]; (1S,3R,4S,5R)-1,3,4,5-tetrahydroxycyclohexane-1-carboxylic acid [Cholewinski 2015]; (2-methoxy-4-nitrophenyl)methylene diacetate [Cholewinski 2015]; (2E)-4-(4-hydroxy-6-methoxy-7-methyl-3-oxo-1,3-dihydro-2-benzofuran-5-yl)-2-methylbut-2-enal [Cholewinski 2015]; (2E)-4-[4-(acetyloxy)-6-methoxy-7-methyl-3-oxo-1,3-dihydro-2-benzofuran-5-yl]-2-methylbut-2-enoic acid [Cholewinski 2015]; (2E)-4-{6-methoxy-7-methyl-3-oxo-4-[2-(trimethylsilyl)ethoxy]-1,3-dihydro-2-benzofuran-5-yl}-2-methylbut-2-enal [Cholewinski 2015]; (2E)-N-(1-oxo-1,3-dihydro-2-benzofuran-5-yl)-3-phenylprop-2-enamide [Cholewinski 2015]; (2E)-N-hydroxy-3-[3-({[3-methoxy-4-(1,3-oxazol-5-yl)phenyl]carbamoyl}amino)phenyl]prop-2-enamide [Cholewinski 2015]
Inhibitors (-) in Homo sapiens: (2E)-N-hydroxy-3-[4-({[3-methoxy-4-(1,3-oxazol-5-yl)phenyl]carbamoyl}amino)phenyl]prop-2-enamide [Cholewinski 2015]; (3aR,4R,6S,7aR)-6-hydroxy-2,2-dimethyl-6-(propylcarbamoyl)hexahydro-2H-1,3-benzodioxol-4-yl (4E)-6-[4-(acetyloxy)-6-methoxy-7-methyl-3-oxo-1,3-dihydro-2-benzofuran-5-yl]-4-methylhex-4-enoate [Cholewinski 2015]; (3aR,4R,7S,8aR)-7-hydroxy-2,2-dimethyltetrahydro-2H-4,7-methano[1,3]dioxolo[4,5-c]oxepin-6(4H)-one [Cholewinski 2015]; (3aR,5R,7R,7aS)-5,7-dihydroxy-2,2-dimethyl-N-propylhexahydro-2H-1,3-benzodioxole-5-carboxamide [Cholewinski 2015]; (3S)-oxolan-3-yl {[3-({[3-methoxy-4-(1,3-oxazol-5-yl)phenyl]carbamoyl}amino)phenyl]methyl}carbamate [Cholewinski 2015]; (3S,4E)-6-(4-hydroxy-6-methoxy-7-methyl-3-oxo-1,3-dihydro-2-benzofuran-5-yl)-3,4-dimethylhex-4-enoic acid [Cholewinski 2015]; (4-hydroxy-6-methoxy-7-methyl-3-oxo-1,3-dihydro-2-benzofuran-5-yl)acetaldehyde [Cholewinski 2015]; (4E)-6-(4-hydroxy-6-methoxy-7-methyl-3-oxo-1,3-dihydro-2-benzofuran-5-yl)-4-methyl-N-(1H-1,2,4-triazol-5-yl)hex-4-enamide [Cholewinski 2015]; (4E)-6-(4-hydroxy-6-methoxy-7-methyl-3-oxo-1,3-dihydro-2-benzofuran-5-yl)-4-methyl-N-{[(1-nitro-4a,9a-dihydroacridin-9-yl)amino]methyl}hex-4-enamide [Cholewinski 2015]; (4E)-6-(4-hydroxy-6-methoxy-7-methyl-3-oxo-1,3-dihydro-2-benzofuran-5-yl)-4-methyl-N-{[(4-nitro-9-oxo-4a,9,9a,10-tetrahydroacridin-1-yl)amino]methyl}hex-4-enamide [Cholewinski 2015]; (4E)-6-(4-hydroxy-6-methoxy-7-methyl-3-oxo-1,3-dihydro-2-benzofuran-5-yl)-4-methylhex-4-enal [Cholewinski 2015]; (4E)-6-(4-hydroxy-6-methoxy-7-methyl-3-oxo-1,3-dihydro-2-benzofuran-5-yl)-4-methylhex-4-enamide [Cholewinski 2015]; (4E)-6-(4-hydroxy-6-methoxy-7-methyl-3-oxo-1,3-dihydro-2-benzofuran-5-yl)-4-methylhex-4-enoic acid [Cholewinski 2015]; (4E)-N-hydroxy-6-(4-hydroxy-6-methoxy-7-methyl-3-oxo-1,3-dihydro-2-benzofuran-5-yl)-4-methylhex-4-enamide [Cholewinski 2015]; (E)-N-[3-methoxy-4-(1,3-oxazol-5-yl)phenyl]-1-(thiophen-2-yl)methanimine [Cholewinski 2015]; ({hydroxy[2-(4-hydroxy-6-methoxy-7-methyl-3-oxo-1,3-dihydro-2-benzofuran-5-yl)ethoxy]phosphoryl}methyl)phosphonic acid [Cholewinski 2015]; 1-[3,4-bis(benzyloxy)-5-oxo-2,5-dihydrofuran-2-yl]ethane-1,2-diyl diacetate [Cholewinski 2015]; 1-{5-O-[hydroxy({hydroxy[2-(4-hydroxy-6-methoxy-7-methyl-3-oxo-1,3-dihydro-2-benzofuran-5-yl)ethoxy]phosphoryl}methyl)phosphoryl]-beta-D-ribofuranosyl}-1H-benzimidazol-4-amine [Cholewinski 2015]; 2,2,2-trichloroethyl (1-oxo-1,3-dihydro-2-benzofuran-5-yl)carbamate [Cholewinski 2015]
Inhibitors (-) in Homo sapiens: 2-(methyl{2-[(2lambda~5~-triaza-1,2-dien-2-yl)acetyl]phenyl}amino)-2-oxoethyl acetate [Cholewinski 2015]; 2-anilino-5-fluorobenzene-1,4-dicarboxylic acid [Cholewinski 2015]; 2-ethyl-5'-O-[hydroxy({hydroxy[2-(4-hydroxy-6-methoxy-7-methyl-3-oxo-1,3-dihydro-2-benzofuran-5-yl)ethoxy]phosphoryl}methyl)phosphoryl]adenosine [Cholewinski 2015]; 2-fluoro-9-oxo-4a,9,9a,10-tetrahydroacridine-3-carboxylic acid [Cholewinski 2015]; 2-methoxy-1-methyl-4-nitrobenzene [Cholewinski 2015]; 2-methoxy-4-nitrobenzaldehyde [Cholewinski 2015]; 2-[(2-{2-[3-methoxy-4-(1,3-oxazol-5-yl)anilino]-1,3-oxazol-5-yl}phenyl)(methyl)amino]-2-oxoethyl acetate [Cholewinski 2015]; 2-[6-(4-ethylpiperazin-1-yl)pyridin-3-yl]propan-2-amine [Cholewinski 2015]; 3-methoxy-4-(1,3-oxazol-5-yl)aniline [Cholewinski 2015]; 4-nitro-1-beta-D-ribofuranosyl-1H-benzimidazole [Cholewinski 2015]; 5'-amino-5'-deoxyadenosine [Cholewinski 2015]; 5'-deoxy-5'-[(3-{[(4E)-6-(4-hydroxy-6-methoxy-7-methyl-3-oxo-1,3-dihydro-2-benzofuran-5-yl)-4-methylhex-4-enoyl]amino}-2-oxopropyl)amino]adenosine [Cholewinski 2015]; 5'-O-({[2-(4-hydroxy-6-methoxy-7-methyl-3-oxo-1,3-dihydro-2-benzofuran-5-yl)ethyl]sulfamoyl}methanesulfonyl)adenosine [Cholewinski 2015]; 5'-O-[hydroxy({hydroxy[2-(4-hydroxy-6-methoxy-7-methyl-3-oxo-1,3-dihydro-2-benzofuran-5-yl)ethoxy]phosphoryl}methyl)phosphoryl]adenosine [Cholewinski 2015]; 5-(2-methoxy-4-nitrophenyl)-1,3-oxazole [Cholewinski 2015]; 5-(4-isothiocyanato-2-methoxyphenyl)-1,3-oxazole [Cholewinski 2015]; 5-aminoisobenzofuran-1(3H)-one [Cholewinski 2015]; 6-(4-ethylpiperazin-1-yl)pyridine-3-carbonitrile [Cholewinski 2015]; 6-{(2E)-4-[4-({[(2S,5R)-5-(6-amino-7,8-dihydro-9H-purin-9-yl)oxolan-2-yl]methoxy}methyl)-1H-1,2,3-triazol-1-yl]-3-methylbut-2-en-1-yl}-7-hydroxy-5-methoxy-4-methyl-2-benzofuran-1(3H)-one [Cholewinski 2015]; 7-hydroxy-5-methoxy-4-methyl-6-[(2E)-3-methyl-4-(2lambda~5~-triaza-1,2-dien-2-yl)but-2-en-1-yl]-2-benzofuran-1(3H)-one [Cholewinski 2015]; 7-hydroxy-5-methoxy-4-methyl-6-{(2E)-3-methyl-6-[(2R)-oxiran-2-yl]-6-oxohex-2-en-1-yl}-2-benzofuran-1(3H)-one [Cholewinski 2015]; 7-hydroxy-5-methoxy-4-methyl-6-{(2E)-3-methyl-6-[(2S)-oxiran-2-yl]-6-oxohex-2-en-1-yl}-2-benzofuran-1(3H)-one [Cholewinski 2015]; 7-hydroxy-6-[(2E)-6-hydroxy-3-methylocta-2,7-dien-1-yl]-5-methoxy-4-methyl-2-benzofuran-1(3H)-one [Cholewinski 2015]; 8-methoxy-8-oxooctanoic acid [Cholewinski 2015]; dimethyl 1-{(2Z)-2-[3,4-bis(benzyloxy)-5-oxofuran-2(5H)-ylidene]ethyl}-4,5-dihydro-1H-imidazole-4,5-dicarboxylate [Cholewinski 2015]
Inhibitors (-) in Homo sapiens: dimethyl 2-amino-5-fluorobenzene-1,4-dicarboxylate [Cholewinski 2015]; dimethyl 2-fluorobenzene-1,4-dicarboxylate [Cholewinski 2015]; dimethyl 4,5-dihydro-1H-imidazole-4,5-dicarboxylate [Cholewinski 2015]; ethyl (2E)-3-[3-methoxy-4-(1,3-oxazol-5-yl)anilino]-3-phenylprop-2-enoate [Cholewinski 2015]; ethyl (2E)-3-[4-({[3-methoxy-4-(1,3-oxazol-5-yl)phenyl]carbamoyl}amino)phenyl]prop-2-enoate [Cholewinski 2015]; ethyl (4E)-6-(4-hydroxy-6-methoxy-7-methyl-3-oxo-1,3-dihydro-2-benzofuran-5-yl)-4-methylhex-4-enoyl carbonate [Cholewinski 2015]; methyl N-[(4E)-6-(4-hydroxy-6-methoxy-7-methyl-3-oxo-1,3-dihydro-2-benzofuran-5-yl)-4-methylhex-4-enoyl]alaninate [Cholewinski 2015]; inhibitor synthesis, analysis and comparison of potencies against isozymes IMPDH1 and IMPDH2, overview; inhibitor synthesis, analysis and comparison of potencies against isozymes IMPDH1 and IMPDH2, overview [Cholewinski 2015]; mycophenolate [Cholewinski 2015]; N-(1,4-dinitroacridin-9-yl)methanediamine [Cholewinski 2015]; N-(1-nitroacridin-9-yl)methanediamine [Cholewinski 2015]; N-(2-{2-[3-methoxy-4-(1,3-oxazol-5-yl)anilino]-1,3-oxazol-5-yl}phenyl)-N-methyl-2-(morpholin-4-yl)acetamide [Cholewinski 2015]; N-methyl-N'-(1-oxo-1,3-dihydro-2-benzofuran-5-yl)urea [Cholewinski 2015]; N-[(4-fluorophenyl)(1-methyl-1H-imidazol-2-yl)methyl]-2-methyl-3-(1,2,4-thiadiazol-5-yl)-1H-indole-6-carboxamide [Cholewinski 2015]; N-[(4E)-6-(4-hydroxy-6-methoxy-7-methyl-3-oxo-1,3-dihydro-2-benzofuran-5-yl)-4-methylhex-4-enoyl]alanine [Cholewinski 2015]; N-{2-[6-(4-ethylpiperazin-1-yl)pyridin-3-yl]propan-2-yl}-2-fluoro-9-oxo-4a,9,9a,10-tetrahydroacridine-3-carboxamide [Cholewinski 2015]; N1-methyl-N~2~-(1-oxo-1,3-dihydro-2-benzofuran-5-yl)ethanediamide [Cholewinski 2015]; N~1~-hydroxy-N~8~-phenyloctanediamide [Cholewinski 2015]; N~1~-hydroxy-N~8~-[3-methoxy-4-(1,3-oxazol-5-yl)phenyl]octanediamide [Cholewinski 2015]; oxolan-3-yl {[3-({[3-methoxy-4-(1,3-oxazol-5-yl)phenyl]carbamoyl}amino)phenyl]methyl}carbamate [Cholewinski 2015]; ribavirin (1-beta-D-ribofuranosyl-1,2,4-triazole-3-carboxamide, a prodrug of corresponding 5-monophosphate, which as a competitive inhibitor interacts with the IMP domain of IMPDH; 1-beta-D-ribofuranosyl-1,2,4-triazole-3-carboxamide, a prodrug of corresponding 5-monophosphate, which as a competitive inhibitor interacts with the IMP domain of IMPDH) [Cholewinski 2015]; S-[(4E)-6-(4-hydroxy-6-methoxy-7-methyl-3-oxo-1,3-dihydro-2-benzofuran-5-yl)-4-methylhex-4-en-1-yl] ethanethioate [Cholewinski 2015]
Inhibitors (-) in Homo sapiens: [(2S,5R)-5-(6-amino-7,8-dihydro-9H-purin-9-yl)oxolan-2-yl]methyl cyanate [Cholewinski 2015]; (2E)-N-(4-chlorophenyl)-4-(4-hydroxy-6-methoxy-7-methyl-3-oxo-1,3-dihydro-2-benzofuran-5-yl)but-2-enamide [Lee 2020]; (4E)-6-(4-hydroxy-6-methoxy-7-methyl-3-oxo-1,3-dihydro-2-benzofuran-5-yl)-4-methyl-N-[4-(trifluoromethyl)phenyl]hex-4-enamide [Lee 2020]; (4E)-N-(2,3-dichlorophenyl)-6-(4-hydroxy-6-methoxy-7-methyl-3-oxo-1,3-dihydro-2-benzofuran-5-yl)-4-methylhex-4-enamide [Lee 2020]; (4E)-N-(3,4-dichlorophenyl)-6-(4-hydroxy-6-methoxy-7-methyl-3-oxo-1,3-dihydro-2-benzofuran-5-yl)-4-methylhex-4-enamide [Lee 2020]; (4E)-N-(4-chloro-3-methoxyphenyl)-6-(4-hydroxy-6-methoxy-7-methyl-3-oxo-1,3-dihydro-2-benzofuran-5-yl)-4-methylhex-4-enamide [Lee 2020]; (4E)-N-(4-chlorophenyl)-6-(4-hydroxy-6-methoxy-7-methyl-3-oxo-1,3-dihydro-2-benzofuran-5-yl)-4-methylhex-4-enamide [Lee 2020]; (4E)-N-(4-chlorophenyl)-6-(4-hydroxy-6-methoxy-7-methyl-3-oxo-1,3-dihydro-2-benzofuran-5-yl)-N,4-dimethylhex-4-enamide [Lee 2020]; (4E)-N-(4-cyanophenyl)-6-(4-hydroxy-6-methoxy-7-methyl-3-oxo-1,3-dihydro-2-benzofuran-5-yl)-4-methylhex-4-enamide [Lee 2020]; (4E)-N-(4-fluorophenyl)-6-(4-hydroxy-6-methoxy-7-methyl-3-oxo-1,3-dihydro-2-benzofuran-5-yl)-4-methylhex-4-enamide [Lee 2020]; (4E)-N-[4-chloro-3-(trifluoromethyl)phenyl]-6-(4,6-dimethoxy-7-methyl-3-oxo-1,3-dihydro-2-benzofuran-5-yl)-4-methylhex-4-enamide [Lee 2020]; (4E)-N-[4-chloro-3-(trifluoromethyl)phenyl]-6-(4-hydroxy-6-methoxy-7-methyl-3-oxo-1,3-dihydro-2-benzofuran-5-yl)-4-methylhex-4-enamide [Lee 2020]; 3-(4-hydroxy-6-methoxy-7-methyl-3-oxo-1,3-dihydro-2-benzofuran-5-yl)propyl (4-chlorophenyl)carbamate [Lee 2020]; N-(4-chlorophenyl)-2-(4-hydroxy-6-methoxy-7-methyl-3-oxo-1,3-dihydro-2-benzofuran-5-yl)acetamide [Lee 2020]; N-(4-chlorophenyl)-4-(4-hydroxy-6-methoxy-7-methyl-3-oxo-1,3-dihydro-2-benzofuran-5-yl)butanamide [Lee 2020]; N-[4-chloro-3-(trifluoromethyl)phenyl]-3-[(1R,2S)-2-[(4-hydroxy-6-methoxy-7-methyl-3-oxo-1,3-dihydro-2-benzofuran-5-yl)methyl]-1-methylcyclopropyl]propanamide [Lee 2020]; N-[4-chloro-3-(trifluoromethyl)phenyl]-3-[(1S,2R)-2-[(4-hydroxy-6-methoxy-7-methyl-3-oxo-1,3-dihydro-2-benzofuran-5-yl)methyl]-1-methylcyclopropyl]propanamide [Lee 2020]; N-[4-chloro-3-(trifluoromethyl)phenyl]-6-(4-hydroxy-6-methoxy-7-methyl-3-oxo-1,3-dihydro-2-benzofuran-5-yl)-4-methylhexanamide [Lee 2020]; oxanosine monophosphate (potent reversible competitive inhibitor) [Yu 2019]; (1H-naphtho[2,3-d]imidazol-2-yl)methyl 4-aminobenzoate [BRENDA reference 760962]
Inhibitors (-) in Homo sapiens: 1-[(3,4-dichlorophenyl)methyl]-4-[[(naphthalen-1-yl)oxy]methyl]-1H-1,2,3-triazole (0.1% inhibition at 0.01 mM) [BRENDA reference 760962]; 1-[(3,4-dichlorophenyl)methyl]-4-[[(naphthalen-2-yl)oxy]methyl]-1H-1,2,3-triazole (0.1% inhibition at 0.01 mM) [BRENDA reference 760962]; 1-[(3-chlorophenyl)methyl]-4-[[(naphthalen-1-yl)oxy]methyl]-1H-1,2,3-triazole (0.1% inhibition at 0.01 mM) [BRENDA reference 760962]; 1-[(3-chlorophenyl)methyl]-4-[[(naphthalen-2-yl)oxy]methyl]-1H-1,2,3-triazole (0.1% inhibition at 0.01 mM) [BRENDA reference 760962]; 1-[(3-methoxyphenyl)methyl]-4-[[(naphthalen-1-yl)oxy]methyl]-1H-1,2,3-triazole (30.66% inhibition at 0.01 mM) [BRENDA reference 760962]; 1-[(3-methoxyphenyl)methyl]-4-[[(naphthalen-2-yl)oxy]methyl]-1H-1,2,3-triazole (24.94% inhibition at 0.01 mM) [BRENDA reference 760962]; 2-([2-[2-(furan-2-yl)phenyl]-4-oxo-4H-1-benzopyran-3-yl]oxy)-N-(1-oxo-1,3-dihydro-2-benzofuran-5-yl)acetamide (0.1% inhibition at 0.01 mM) [BRENDA reference 760962]; 2-[(3-ethyl-4-oxo-3,4-dihydrothieno[3,2-d]pyrimidin-2-yl)sulfanyl]-N-(4-methoxyphenyl)acetamide [BRENDA reference 760962]; 2-[4-([1-[(3,4-dichlorophenyl)methyl]-1H-1,2,3-triazol-4-yl]methoxy)phenyl]-5-methyl-1,3,4-oxadiazole (0.1% inhibition at 0.01 mM) [BRENDA reference 760962]; 2-[4-([1-[(3-chlorophenyl)methyl]-1H-1,2,3-triazol-4-yl]methoxy)phenyl]-5-methyl-1,3,4-oxadiazole (0.1% inhibition at 0.01 mM) [BRENDA reference 760962]; 2-[4-([1-[(3-methoxyphenyl)methyl]-1H-1,2,3-triazol-4-yl]methoxy)phenyl]-5-methyl-1,3,4-oxadiazole (0.1% inhibition at 0.01 mM) [BRENDA reference 760962]; 2-[[2-(2-chlorophenyl)-4-oxo-4H-1-benzopyran-3-yl]oxy]-N-(1-oxo-1,3-dihydro-2-benzofuran-5-yl)acetamide (0.1% inhibition at 0.01 mM) [BRENDA reference 760962]; 2-[[2-(3,4-dimethoxyphenyl)-4-oxo-4H-1-benzopyran-3-yl]oxy]-N-(1-oxo-1,3-dihydro-2-benzofuran-5-yl)acetamide (34.45% inhibition at 0.01 mM) [BRENDA reference 760962]; 2-[[2-(3,4-dimethoxyphenyl)-4-oxo-4H-1-benzopyran-3-yl]oxy]-N-(naphthalen-1-yl)acetamide (0.1% inhibition at 0.01 mM) [BRENDA reference 760962]; 2-[[2-(4-methoxyphenyl)-4-oxo-4H-1-benzopyran-3-yl]oxy]-N-(1-oxo-1,3-dihydro-2-benzofuran-5-yl)acetamide (56.81% inhibition at 0.01 mM) [BRENDA reference 760962]; 2-[[2-(4-methoxyphenyl)-4-oxo-4H-1-benzopyran-3-yl]oxy]-N-(naphthalen-1-yl)acetamide (2.1% inhibition at 0.01 mM) [BRENDA reference 760962]; 2-[[2-(4-methylphenyl)-4-oxo-4H-1-benzopyran-3-yl]oxy]-N-(1-oxo-1,3-dihydro-2-benzofuran-5-yl)acetamide (0.1% inhibition at 0.01 mM) [BRENDA reference 760962]
Inhibitors (-) in Homo sapiens: 3-(1H-naphtho[2,3-d]imidazol-2-yl)propyl 4-aminobenzoate [BRENDA reference 760962]; methyl 3-methyl-2-oxo-1,2-dihydroquinoline-4-carboxylate [BRENDA reference 760962]; N-(1-oxo-1,3-dihydro-2-benzofuran-5-yl)-2-([4-oxo-2-[2-(thiophen-2-yl)phenyl]-4H-1-benzopyran-3-yl]oxy)acetamide (0.1% inhibition at 0.01 mM) [BRENDA reference 760962]; N-(1-oxo-1,3-dihydro-2-benzofuran-5-yl)-2-[[4-oxo-2-(3,4,5-trimethoxyphenyl)-4H-1-benzopyran-3-yl]oxy]acetamide (0.1% inhibition at 0.01 mM) [BRENDA reference 760962]; N-(4-bromophenyl)-2-[[2-(4-methoxyphenyl)-4-oxo-4H-1-benzopyran-3-yl]oxy]acetamide (0.1% inhibition at 0.01 mM) [BRENDA reference 760962]; N-(4-bromophenyl)-2-[[2-(4-methylphenyl)-4-oxo-4H-1-benzopyran-3-yl]oxy]acetamide (0.1% inhibition at 0.01 mM) [BRENDA reference 760962]; N-(4-chlorophenyl)-2-phenoxypropanamide [BRENDA reference 760962]; N-(4-methoxyphenyl)-2-(3-methyl-4-oxo-3,4-dihydrophthalazin-1-yl)acetamide [BRENDA reference 760962]; N-(4-methoxyphenyl)-2-(naphthalen-1-yl)acetamide [BRENDA reference 760962]; N-(4-methoxyphenyl)-2-[2-(1,3-thiazol-4-yl)-1H-benzimidazol-1-yl]acetamide [BRENDA reference 760962]; N-(naphthalen-1-yl)-2-[(4-oxo-2-phenyl-4H-1-benzopyran-3-yl)oxy]acetamide (0.1% inhibition at 0.01 mM) [BRENDA reference 760962]; N-(naphthalen-1-yl)-2-[[4-oxo-2-(3,4,5-trimethoxyphenyl)-4H-1-benzopyran-3-yl]oxy]acetamide (16.54% inhibition at 0.01 mM) [BRENDA reference 760962]; N-(naphthalen-2-yl)-2-[2-(pyridin-2-yl)-1H-benzimidazol-1-yl]acetamide (C91, 0.197% inhibition at 0.01 mM) [BRENDA reference 760962]; GTP [Johnson 2020, Fernandez-Justel 2019]; (4E)-6-(4-hydroxy-6-methoxy-7-methyl-3-oxo-1,3-dihydro-2-benzofuran-5-yl)-4-methyl-N-[(2R)-2-phenylpropyl]hex-4-enamide (73.94% inhibition at 0.01 mM) [BRENDA reference 761611]; (4E)-6-(4-hydroxy-6-methoxy-7-methyl-3-oxo-1,3-dihydro-2-benzofuran-5-yl)-4-methyl-N-[(2S)-2-phenylpropyl]hex-4-enamide (59.15% inhibition at 0.01 mM) [BRENDA reference 761611]; (4E)-6-(4-hydroxy-6-methoxy-7-methyl-3-oxo-1,3-dihydro-2-benzofuran-5-yl)-4-methyl-N-[2-(2-methylphenyl)ethyl]hex-4-enamide (84% inhibition at 0.01 mM) [BRENDA reference 761611]; (4E)-6-(4-hydroxy-6-methoxy-7-methyl-3-oxo-1,3-dihydro-2-benzofuran-5-yl)-4-methyl-N-[2-(4-methylphenyl)ethyl]hex-4-enamide (73.42% inhibition at 0.01 mM) [BRENDA reference 761611]; (4E)-6-(4-hydroxy-6-methoxy-7-methyl-3-oxo-1,3-dihydro-2-benzofuran-5-yl)-4-methyl-N-[2-(pyridin-2-yl)ethyl]hex-4-enamide (59.38% inhibition at 0.01 mM) [BRENDA reference 761611]
Inhibitors (-) in Homo sapiens: (4E)-6-(4-hydroxy-6-methoxy-7-methyl-3-oxo-1,3-dihydro-2-benzofuran-5-yl)-4-methyl-N-[2-(pyridin-4-yl)ethyl]hex-4-enamide (57.38% inhibition at 0.01 mM) [BRENDA reference 761611]; (4E)-6-(4-hydroxy-6-methoxy-7-methyl-3-oxo-1,3-dihydro-2-benzofuran-5-yl)-4-methyl-N-[3-(morpholin-4-yl)propyl]hex-4-enamide (36.05% inhibition at 0.01 mM) [BRENDA reference 761611]; (4E)-6-(4-hydroxy-6-methoxy-7-methyl-3-oxo-1,3-dihydro-2-benzofuran-5-yl)-N-(3-methoxyphenyl)-4-methylhex-4-enamide (30.82% inhibition at 0.01 mM) [BRENDA reference 761611]; (4E)-6-(4-hydroxy-6-methoxy-7-methyl-3-oxo-1,3-dihydro-2-benzofuran-5-yl)-N-(4-methoxyphenyl)-4-methylhex-4-enamide (54.84% inhibition at 0.01 mM) [BRENDA reference 761611]; (4E)-6-(4-hydroxy-6-methoxy-7-methyl-3-oxo-1,3-dihydro-2-benzofuran-5-yl)-N-[2-(4-methoxyphenyl)ethyl]-4-methylhex-4-enamide (96.13% inhibition at 0.01 mM) [BRENDA reference 761611]; (4E)-N-[(4-butylphenyl)methyl]-6-(4-hydroxy-6-methoxy-7-methyl-3-oxo-1,3-dihydro-2-benzofuran-5-yl)-4-methylhex-4-enamide (93.62% inhibition at 0.01 mM) [BRENDA reference 761611]; (4E)-N-[2-(2-chlorophenyl)ethyl]-6-(4-hydroxy-6-methoxy-7-methyl-3-oxo-1,3-dihydro-2-benzofuran-5-yl)-4-methylhex-4-enamide (72.04% inhibition at 0.01 mM) [BRENDA reference 761611]; (4E)-N-[2-(2H-1,3-benzodioxol-5-yl)ethyl]-6-(4-hydroxy-6-methoxy-7-methyl-3-oxo-1,3-dihydro-2-benzofuran-5-yl)-4-methylhex-4-enamide (87.09% inhibition at 0.01 mM) [BRENDA reference 761611]; (4E)-N-[2-(4-chlorophenyl)ethyl]-6-(4-hydroxy-6-methoxy-7-methyl-3-oxo-1,3-dihydro-2-benzofuran-5-yl)-4-methylhex-4-enamide (81.36% inhibition at 0.01 mM) [BRENDA reference 761611]; (4E)-N-[2-(furan-2-yl)ethyl]-6-(4-hydroxy-6-methoxy-7-methyl-3-oxo-1,3-dihydro-2-benzofuran-5-yl)-4-methylhex-4-enamide (67.18% inhibition at 0.01 mM) [BRENDA reference 761611]; mizoribine (competitive inhibitor) [BRENDA reference 761611]; Mycophenolic acid (reversible, potent, uncompetitive inhibitor, 99.9% inhibition at 0.01 mM) [BRENDA reference 761611]; mycophenolic acid sodium [BRENDA reference 761611]; ribavirin (competitive inhibitor) [BRENDA reference 761611]; tiazofurin (competitive inhibitor) [BRENDA reference 761611]; GDP [Fernandez-Justel 2019]; enzyme cytoophidia are catalytically active and resistant to GDP allosteric inhibition [Fernandez-Justel 2019]; 1-[2-(cyclododecyloxy)-2-oxoethyl]-1-methylpiperidin-1-ium (i.e. 5F02, about 40% inhibition at 4 mM, less than 20% inhibition at 1 and 8 mM) [Anthony 2017]; olaparib (about 70% inhibition at 8 mM) [Anthony 2017]

References:
[Shu 2008] Shu, Q.; Nair, V. Inosine monophosphate dehydrogenase (IMPDH) as a target in drug discovery (2008), Med. Res. Rev., 28, 219-232.
[Brandhorst 2008] Brandhorst, G.; Marquet, P.; Shaw, L.M.; Liebisch, G.; Schmitz, G.; Coffing, M.J.; Domke, I.; Streit, F.; Luthe, H.; Oellerich, M. Multicenter evaluation of a new inosine monophosphate dehydrogenase inhibition assay for quantification of total mycophenolic acid in plasma (2008), Ther. Drug Monit., 30, 428-433.
[Glander 2009] Glander, P.; Sombogaard, F.; Budde, K.; van Gelder, T.; Hambach, P.; Liefeldt, L.; Lorkowski, C.; Mai, M.; Neumayer, H.H.; Vulto, A.G.; Mathot, R.A. Improved assay for the nonradioactive determination of inosine 5-monophosphate dehydrogenase activity in peripheral blood mononuclear cells (2009), Ther. Drug Monit., 31, 351-359.
[Mitsuhashi 2010] Mitsuhashi, S.; Takenaka, J.; Iwamori, K.; Nakajima, N.; Ubukata, M. Structure-activity relationships for inhibition of inosine monophosphate dehydrogenase and differentiation induction of K562 cells among the mycophenolic acid derivatives (2010), Bioorg. Med. Chem., 18, 8106-8111.
[Felczak 2011] Felczak, K.; Chen, L.; Wilson, D.; Williams, J.; Vince, R.; Petrelli, R.; Jayaram, H.N.; Kusumanchi, P.; Kumar, M.; Pankiewicz, K.W. Cofactor-type inhibitors of inosine monophosphate dehydrogenase via modular approach: Targeting the pyrophosphate binding sub-domain (2011), Bioorg. Med. Chem., 19, 1594-1605.
[Dairaku 2010] Dairaku, I.; Han, Y.; Yanaka, N.; Kato, N. Inhibitory effect of curcumin on IMP dehydrogenase, the target for anticancer and antiviral chemotherapy agents (2010), Biosci. Biotechnol. Biochem., 74, 185-187.
[Maiguma 2010] Maiguma, T.; Yosida, T.; Otsubo, K.; Okabe, Y.; Sugitani, A.; Tanaka, M.; Oishi, R.; Teshima, D. Evaluation of inosin-5-monophosphate dehydrogenase activity during maintenance therapy with tacrolimus (2010), J. Clin. Pharm. Ther., 35, 79-85.
[Chen 2010] Chen, L.; Wilson, D.J.; Xu, Y.; Aldrich, C.C.; Felczak, K.; Sham, Y.Y.; Pankiewicz, K.W. Triazole-linked inhibitors of inosine monophosphate dehydrogenase from human and Mycobacterium tuberculosis (2010), J. Med. Chem., 53, 4768-4778.
[Dunkern 2014] Dunkern, T.; Chavan, S.; Bankar, D.; Patil, A.; Kulkarni, P.; Kharkar, P.S.; Prabhu, A.; Goebel, H.; Rolser, E.; Burckhard-Boer, W.; Arumugam, P.; Makhija, M.T. Design, synthesis and biological evaluation of novel inosine 5-monophosphate dehydrogenase (IMPDH) inhibitors (2014), J. Enzyme Inhib. Med. Chem., 29, 408-419.
[Cholewinski 2015] Cholewinski, G.; Iwaszkiewicz-Grzes, D.; Prejs, M.; Glowacka, A.; Dzierzbicka, K. Synthesis of the inosine 5'-monophosphate dehydrogenase (IMPDH) inhibitors (2015), J. Enzyme Inhib. Med. Chem., 30, 550-563.
[Lee 2020] Lee, S.; Ku, A.F.; Vippila, M.R.; Wang, Y.; Zhang, M.; Wang, X.; Hedstrom, L.; Cuny, G.D. Mycophenolic anilides as broad specificity inosine-5-monophosphate dehydrogenase (IMPDH) inhibitors (2020), Bioorg. Med. Chem. Lett., 30, 127543 .
[Yu 2019] Yu, R.; Kim, Y.; Maltseva, N.; Braunstein, P.; Joachimiak, A.; Hedstrom, L. Oxanosine monophosphate is a covalent inhibitor of inosine 5'-monophosphate dehydrogenase (2019), Chem. Res. Toxicol., 32, 456-466 .
[BRENDA reference 760962] BRENDA reference 760962 
[Johnson 2020] Johnson, M.C.; Kollman, J.M. Cryo-EM structures demonstrate human IMPDH2 filament assembly tunes allosteric regulation (2020), eLife, 9, e53243 .
[BRENDA reference 761611] BRENDA reference 761611 
[Fernandez-Justel 2019] Fernandez-Justel, D.; Nunez, R.; Martin-Benito, J.; Jimeno, D.; Gonzalez-Lopez, A.; Soriano, E.M.; Revuelta, J.L.; Buey, R.M. A nucleotide-dependent conformational switch controls the polymerization of human IMP dehydrogenases to modulate their catalytic activity (2019), J. Mol. Biol., 431, 956-969 .
[Anthony 2017] Anthony, S.; Peterson, J.R.; Ji, Y. Use of inosine monophosphate dehydrogenase activity assay to determine the specificity of PARP-1 inhibitors (2017), Methods Mol. Biol., 1608, 337-342 .